MNXR131591: acetyl-CoA C-acyltransferase

Reaction: acetyl-CoA + Malonyl-CoA semialdehyde = 3-Ketopentanoyl-CoA + CoA
Not balanced or not checked.
Compounds:
- acetyl-CoA (MNXM1104266; chebi:57288), C23H34N7O17P3S, charge -4, SMILES CC(=O)SCCNC(=O)CCNC(=O)[C@H](O)C(C)(C)COP(=O)([O-])OP(=O)([O-])OC[C@H]1O[C@@H](N2C=NC3=C2N=CN=C3N)[C@H](O)[C@@H]1OP(=O)([O-])[O-]
- Malonyl-CoA semialdehyde (MNXM1364253; chebi:177266), C24H38N7O18P3S, charge 0, SMILES CC(C)(COP(=O)(O)OP(=O)(O)OC[C@H]1O[C@@H](N2C=NC3=C2N=CN=C3N)[C@H](O)[C@@H]1OP(=O)(O)O)C(O)C(=O)NCCC(=O)NCCSC(=O)CC=O
- 3-Ketopentanoyl-CoA (MNXM166190; sabiorkM:28133)
- CoA (MNXM727276; chebi:57287), C21H32N7O16P3S, charge -4, SMILES CC(C)(COP(=O)([O-])OP(=O)([O-])OC[C@H]1O[C@@H](N2C=NC3=C2N=CN=C3N)[C@H](O)[C@@H]1OP(=O)([O-])[O-])[C@@H](O)C(=O)NCCC(=O)NCCS
EC numbers: 2.3.1.16 (acetyl-CoA C-acyltransferase)

The same reaction in each source database:
- SABIO-RK 12913: Coenzyme A + 3-Ketopentanoyl-CoA = Acetyl-CoA + 3-Oxopropionyl-CoA
